ALG8, dolichyl-P-Glc:Glc1Man(9)GlcNAc(2)-PP-dolichol alpha-1,3-glucosyltransferase (Saccharomyces cerevisiae S288c)
============================================================

Lipid-related gene in the LIPID MAPS Proteome Database (LMP007285). Gene ID 854233. UniProt P40351.

Synonyms: YOR29-18
EC Number: 2.4.1.265
Catalytic Activity: Dolichyl beta-D-glucosyl phosphate + D-Glc- alpha-(1->3)-D-Man-alpha-(1->2)-D-Man-alpha-(1->2)-D-Man-alpha- (1->3)-[D-Man-alpha-(1->2)-D-Man-alpha-(1->3)-(D-Man-alpha-(1->2)- D-Man-alpha-(1->6))-D-Man-alpha-(1->6)]-D-Man-beta-(1->4)-D- GlcNAc-beta-(1->4)-D-GlcNAc-diphosphodolichol = D-Glc-alpha- (1->3)-D-Glc-alpha-(1->3)-D-Man-alpha-(1->2)-D-Man-alpha-(1->2)-D- Man-alpha-(1->3)-[D-Man-alpha-(1->2)-D-Man-alpha-(1->3)-(D-Man- alpha-(1->2)-D-Man-alpha-(1->6))-D-Man-alpha-(1->6)]-D-Man-beta- (1->4)-D-GlcNAc-beta-(1->4)-D-GlcNAc-diphosphodolichol + dolichyl phosphate
Catalytic Activity: Dolichyl beta-D-glucosyl phosphate + D-Glc- alpha-(1->3)-D-Man-alpha-(1->2)-D-Man-alpha-(1->2)-D-Man-alpha- (1->3)-[D-Man-alpha-(1->2)-D-Man-alpha-(1->3)-(D-Man-alpha-(1->2)- D-Man-alpha-(1->6))-D-Man-alpha-(1->6)]-D-Man-beta-(1->4)-D- GlcNAc-beta-(1->4)-D-GlcNAc-diphosphodolichol = D-Glc-alpha- (1->3)-D-Glc-alpha-(1->3)-D-Man-alpha-(1->2)-D-Man-alpha-(1->2)-D- Man-alpha-(1->3)-[D-Man-alpha-(1->2)-D-Man-alpha-(1->3)-(D-Man- alpha-(1->2)-D-Man-alpha-(1->6))-D-Man-alpha-(1->6)]-D-Man-beta- (1->4)-D-GlcNAc-beta-(1->4)-D-GlcNAc-diphosphodolichol + dolichyl phosphate. {ECO:0000269 PubMed:3536907}.
Function: Adds the second glucose residue to the lipid-linked oligosaccharide precursor for N-linked glycosylation. Transfers glucose from dolichyl phosphate glucose (Dol-P-Glc) onto the lipid-linked oligosaccharide Glc(1)Man(9)GlcNAc(2)-PP-Dol
Function: Adds the second glucose residue to the lipid-linked oligosaccharide precursor for N-linked glycosylation. Transfers glucose from dolichyl phosphate glucose (Dol-P-Glc) onto the lipid-linked oligosaccharide Glc(1)Man(9)GlcNAc(2)-PP-Dol. {ECO:0000269 PubMed:3536907}.
Pathway: Protein modification; protein glycosylation.
Similarity: Belongs to the ALG6/ALG8 glucosyltransferase family
Similarity: Belongs to the ALG6/ALG8 glucosyltransferase family. {ECO:0000305}.
Subcellular Location: Endoplasmic reticulum membrane; Multi-pass membrane protein.
KEGG pathways: Metabolic pathways; N-Glycan biosynthesis; N-glycan precursor biosynthesis
Reactome pathways: Asparagine N-linked glycosylation; Biosynthesis of the N-glycan precursor (dolichol lipid-linked oligosaccharide, LLO) and transfer to a nascent protein; Metabolism of proteins; Post-translational protein modification
GO function: dolichyl pyrophosphate Glc1Man9GlcNAc2 alpha-1,3-glucosyltransferase activity (IMP)
GO process: oligosaccharide-lipid intermediate biosynthetic process (IMP); protein N-linked glycosylation (IGI)
GO component: endoplasmic reticulum membrane (IMP); integral component of membrane (IEA)
Domains: Glycosyl transferase, ALG6/ALG8